RHEA:25584: L-rhamnose mutarotase

Enzyme classification: EC 5.1.3.32, L-rhamnose mutarotase
Equation: alpha-L-rhamnose = beta-L-rhamnose
Participants:
- alpha-L-rhamnose [α-L-rhamnopyranose]: CHEBI:27907; formula C6H12O5, charge 0; SMILES C[C@@H]1O[C@@H](O)[C@H](O)[C@H](O)[C@H]1O
- beta-L-rhamnose [β-L-rhamnopyranose]: CHEBI:27586; formula C6H12O5, charge 0; SMILES C[C@@H]1O[C@H](O)[C@H](O)[C@H](O)[C@H]1O
Reaction SMILES (left to right): C[C@@H]1O[C@@H](O)[C@H](O)[C@H](O)[C@H]1O>>C[C@@H]1O[C@H](O)[C@H](O)[C@H](O)[C@H]1O
Status: approved, chemically balanced.
Gene Ontology function: GO:0062192 L-rhamnose mutarotase activity
Cross-references: EcoCyc RXN0-5306; MetaCyc RXN0-5306

Enzymes curated in Swiss-Prot (100 proteins, 100 organisms):
- Escherichia coli (strain K12): rhaM, L-rhamnose mutarotase (P32156; experimental; PMID:15060078, PMID:15876375)
- Formosa agariphila (strain DSM 15362 / KCTC 12365 / LMG 23005 / KMM 3901 / M-2Alg 35-1): rhaM, L-rhamnose mutarotase (T2KM13; experimental; PMID:31285597)
- Rhizobium leguminosarum bv. trifolii: rhaM, L-rhamnose mutarotase (Q7BSH1; experimental; PMID:18156270)
- Acidiphilium cryptum (strain JF-5): rhaM, L-rhamnose mutarotase (A5G2T9; by sequence model)
- Agrobacterium fabrum (strain C58 / ATCC 33970) (Agrobacterium tumefaciens (strain C58)): rhaM, L-rhamnose mutarotase (A9CFA8; by sequence model)
- Bacillus subtilis (strain 168): rhaM, L-rhamnose mutarotase (O05263; by sequence model)
- Bacteroides thetaiotaomicron (strain ATCC 29148 / DSM 2079 / JCM 5827 / CCUG 10774 / NCTC 10582 / VPI-5482 / E50): rhaM, L-rhamnose mutarotase (Q8A044; by sequence model)
- Brucella anthropi (strain ATCC 49188 / DSM 6882 / CCUG 24695 / JCM 21032 / LMG 3331 / NBRC 15819 / NCTC 12168 / Alc 37) (Ochrobactrum anthropi): rhaM, L-rhamnose mutarotase (A6X4W8; by sequence model)
- Burkholderia ambifaria (strain ATCC BAA-244 / DSM 16087 / CCUG 44356 / LMG 19182 / AMMD) (Burkholderia cepacia (strain AMMD)): rhaM, L-rhamnose mutarotase (Q0BA68; by sequence model)
- Burkholderia ambifaria (strain MC40-6): rhaM, L-rhamnose mutarotase (B1YMY7; by sequence model)
- Burkholderia cenocepacia (strain HI2424): rhaM, L-rhamnose mutarotase (A0KDV0; by sequence model)
- Burkholderia orbicola (strain AU 1054): rhaM, L-rhamnose mutarotase (Q1BGJ2; by sequence model)
- Burkholderia orbicola (strain MC0-3): rhaM, L-rhamnose mutarotase (B1KAV4; by sequence model)
- Citrobacter koseri (strain ATCC BAA-895 / CDC 4225-83 / SGSC4696): rhaM, L-rhamnose mutarotase (A8AL34; by sequence model)
- Clostridium beijerinckii (strain ATCC 51743 / NCIMB 8052) (Clostridium acetobutylicum): rhaM, L-rhamnose mutarotase (A6LQL0; by sequence model)
- Cronobacter sakazakii (strain ATCC BAA-894) (Enterobacter sakazakii): rhaM, L-rhamnose mutarotase (A7ML65; by sequence model)
- Dinoroseobacter shibae (strain DSM 16493 / NCIMB 14021 / DFL 12): rhaM, L-rhamnose mutarotase (A8LS71; by sequence model)
- Enterobacter sp. (strain 638): rhaM, L-rhamnose mutarotase (A4WGA0; by sequence model)
- Enterococcus faecalis (strain ATCC 700802 / V583): rhaM, L-rhamnose mutarotase (Q838L0; by sequence model)
- Escherichia coli (strain 55989 / EAEC): rhaM, L-rhamnose mutarotase (B7L9F7; by sequence model)
- Escherichia coli (strain ATCC 8739 / DSM 1576 / NBRC 3972 / NCIMB 8545 / WDCM 00012 / Crooks): rhaM, L-rhamnose mutarotase (B1IVH7; by sequence model)
- Escherichia coli (strain K12 / DH10B): rhaM, L-rhamnose mutarotase (B1XB68; by sequence model)
- Escherichia coli (strain K12 / MC4100 / BW2952): rhaM, L-rhamnose mutarotase (C5A069; by sequence model)
- Escherichia coli (strain SE11): rhaM, L-rhamnose mutarotase (B6I4P3; by sequence model)
- Escherichia coli (strain SMS-3-5 / SECEC): rhaM, L-rhamnose mutarotase (B1LMU1; by sequence model)
- Escherichia coli (strain UTI89 / UPEC): rhaM, L-rhamnose mutarotase (Q1R418; by sequence model)
- Escherichia coli O127:H6 (strain E2348/69 / EPEC): rhaM, L-rhamnose mutarotase (B7UNM2; by sequence model)
- Escherichia coli O139:H28 (strain E24377A / ETEC): rhaM, L-rhamnose mutarotase (A7ZUB2; by sequence model)
- Escherichia coli O157:H7: rhaM, L-rhamnose mutarotase (Q8X8A2; by sequence model)
- Escherichia coli O157:H7 (strain EC4115 / EHEC): rhaM, L-rhamnose mutarotase (B5YZ38; by sequence model)
- Escherichia coli O17:K52:H18 (strain UMN026 / ExPEC): rhaM, L-rhamnose mutarotase (B7NFJ9; by sequence model)
- Escherichia coli O1:K1 / APEC: rhaM, L-rhamnose mutarotase (A1AI78; by sequence model)
- Escherichia coli O45:K1 (strain S88 / ExPEC): rhaM, L-rhamnose mutarotase (B7MI33; by sequence model)
- Escherichia coli O6:H1 (strain CFT073 / ATCC 700928 / UPEC): rhaM, L-rhamnose mutarotase (Q8FBE2; by sequence model)
- Escherichia coli O6:K15:H31 (strain 536 / UPEC): rhaM, L-rhamnose mutarotase (Q0TAG2; by sequence model)
- Escherichia coli O7:K1 (strain IAI39 / ExPEC): rhaM, L-rhamnose mutarotase (B7NUA7; by sequence model)
- Escherichia coli O8 (strain IAI1): rhaM, L-rhamnose mutarotase (B7M6V3; by sequence model)
- Escherichia coli O81 (strain ED1a): rhaM, L-rhamnose mutarotase (B7MQZ1; by sequence model)
- Escherichia coli O9:H4 (strain HS): rhaM, L-rhamnose mutarotase (A8A704; by sequence model)
- Escherichia fergusonii (strain ATCC 35469 / DSM 13698 / CCUG 18766 / IAM 14443 / JCM 21226 / LMG 7866 / NBRC 102419 / NCTC 12128 / CDC 0568-73): rhaM, L-rhamnose mutarotase (B7LVE3; by sequence model)
- Flavobacterium johnsoniae (strain ATCC 17061 / DSM 2064 / JCM 8514 / BCRC 14874 / CCUG 350202 / NBRC 14942 / NCIMB 11054 / UW101) (Cytophaga johnsonae): rhaM, L-rhamnose mutarotase (A5FC30; by sequence model)
- Gillisella ampelina (strain ATCC BAA-846 / DSM 112012 / S4) (Agrobacterium vitis): rhaM, L-rhamnose mutarotase (B9K2Z2; by sequence model)
- Jannaschia sp. (strain CCS1): rhaM, L-rhamnose mutarotase (Q28P47; by sequence model)
- Klebsiella pneumoniae subsp. pneumoniae (strain ATCC 700721 / MGH 78578): rhaM, L-rhamnose mutarotase (A6TGA0; by sequence model)
- Klebsiella variicola (strain 342) (Klebsiella pneumoniae): rhaM, L-rhamnose mutarotase (B5XZ60; by sequence model)
- Lachnoclostridium phytofermentans (strain ATCC 700394 / DSM 18823 / ISDg) (Clostridium phytofermentans): rhaM, L-rhamnose mutarotase (A9KN28; by sequence model)
- Lactiplantibacillus plantarum (strain ATCC BAA-793 / NCIMB 8826 / WCFS1) (Lactobacillus plantarum): rhaM, L-rhamnose mutarotase (Q88S50; by sequence model)
- Leptothrix cholodnii (strain ATCC 51168 / LMG 8142 / SP-6) (Leptothrix discophora (strain SP-6)): rhaM, L-rhamnose mutarotase (B1Y3E6; by sequence model)
- Ligilactobacillus salivarius (strain UCC118) (Lactobacillus salivarius): rhaM, L-rhamnose mutarotase (Q1WRE3; by sequence model)
- Listeria innocua serovar 6a (strain ATCC BAA-680 / CLIP 11262): rhaM, L-rhamnose mutarotase (Q926R3; by sequence model)
- Listeria monocytogenes serotype 4b (strain F2365): rhaM, L-rhamnose mutarotase (Q71VR6; by sequence model)
- Listeria monocytogenes serovar 1/2a (strain ATCC BAA-679 / EGD-e): rhaM, L-rhamnose mutarotase (Q8Y3I9; by sequence model)
- Mannheimia succiniciproducens (strain KCTC 0769BP / MBEL55E): rhaM, L-rhamnose mutarotase (Q65Q29; by sequence model)
- Mesorhizobium japonicum (strain LMG 29417 / CECT 9101 / MAFF 303099) (Mesorhizobium loti (strain MAFF 303099)): rhaM, L-rhamnose mutarotase (Q98B72; by sequence model)
- Oceanobacillus iheyensis (strain DSM 14371 / CIP 107618 / JCM 11309 / KCTC 3954 / HTE831): rhaM, L-rhamnose mutarotase (Q8ESX3; by sequence model)
- Opitutus terrae (strain DSM 11246 / JCM 15787 / PB90-1): rhaM, L-rhamnose mutarotase (B1ZR75; by sequence model)
- Paraburkholderia phymatum (strain DSM 17167 / CIP 108236 / LMG 21445 / STM815) (Burkholderia phymatum): rhaM, L-rhamnose mutarotase (B2JLI5; by sequence model)
- Paraburkholderia phytofirmans (strain DSM 17436 / LMG 22146 / PsJN) (Burkholderia phytofirmans): rhaM, L-rhamnose mutarotase (B2TFM4; by sequence model)
- Paraburkholderia xenovorans (strain LB400): rhaM, L-rhamnose mutarotase (Q13LW8; by sequence model)
- Pectobacterium atrosepticum (strain SCRI 1043 / ATCC BAA-672) (Erwinia carotovora subsp. atroseptica): rhaM, L-rhamnose mutarotase (Q6DA26; by sequence model)
- Pectobacterium carotovorum subsp. carotovorum (strain PC1): rhaM, L-rhamnose mutarotase (C6DJR0; by sequence model)
- Phocaeicola vulgatus (strain ATCC 8482 / DSM 1447 / JCM 5826 / CCUG 4940 / NBRC 14291 / NCTC 11154) (Bacteroides vulgatus): rhaM, L-rhamnose mutarotase (A6KWR4; by sequence model)
- Rhizobium etli (strain ATCC 51251 / DSM 11541 / JCM 21823 / NBRC 15573 / CFN 42): rhaM, L-rhamnose mutarotase (Q2K0S6; by sequence model)
- Rhizobium johnstonii (strain DSM 114642 / LMG 32736 / 3841) (Rhizobium leguminosarum bv. viciae): rhaM, L-rhamnose mutarotase (Q1M5X7; by sequence model)
- Rhizobium meliloti (strain 1021) (Ensifer meliloti) (Sinorhizobium meliloti): rhaM, L-rhamnose mutarotase (Q92S07; by sequence model)
- Roseobacter denitrificans (strain ATCC 33942 / OCh 114) (Erythrobacter sp. (strain OCh 114)) (Roseobacter denitrificans): rhaM, L-rhamnose mutarotase (Q164K6; by sequence model)
- Salmonella agona (strain SL483): rhaM, L-rhamnose mutarotase (B5F0M4; by sequence model)
- Salmonella arizonae (strain ATCC BAA-731 / CDC346-86 / RSK2980): rhaM, L-rhamnose mutarotase (A9MI70; by sequence model)
- Salmonella choleraesuis (strain SC-B67): rhaM, L-rhamnose mutarotase (Q57HH3; by sequence model)
- Salmonella dublin (strain CT_02021853): rhaM, L-rhamnose mutarotase (B5FP36; by sequence model)
- Salmonella enteritidis PT4 (strain P125109): rhaM, L-rhamnose mutarotase (B5QWX9; by sequence model)
- Salmonella gallinarum (strain 287/91 / NCTC 13346): rhaM, L-rhamnose mutarotase (B5RFC8; by sequence model)
- Salmonella heidelberg (strain SL476): rhaM, L-rhamnose mutarotase (B4TBX8; by sequence model)
- Salmonella newport (strain SL254): rhaM, L-rhamnose mutarotase (B4SZY8; by sequence model)
- Salmonella paratyphi A (strain AKU_12601): rhaM, L-rhamnose mutarotase (B5BJG3; by sequence model)
- Salmonella paratyphi A (strain ATCC 9150 / SARB42): rhaM, L-rhamnose mutarotase (Q5PKG7; by sequence model)
- Salmonella paratyphi B (strain ATCC BAA-1250 / SPB7): rhaM, L-rhamnose mutarotase (A9MZC2; by sequence model)
- Salmonella schwarzengrund (strain CVM19633): rhaM, L-rhamnose mutarotase (B4TPQ4; by sequence model)
- Salmonella typhi: rhaM, L-rhamnose mutarotase (Q8XF56; by sequence model)
- Salmonella typhimurium (strain LT2 / SGSC1412 / ATCC 700720): rhaM, L-rhamnose mutarotase (Q7CPC4; by sequence model)
- Shigella boydii serotype 18 (strain CDC 3083-94 / BS512): rhaM, L-rhamnose mutarotase (B2TVP4; by sequence model)
- Shigella boydii serotype 4 (strain Sb227): rhaM, L-rhamnose mutarotase (Q31U88; by sequence model)
- Shigella dysenteriae serotype 1 (strain Sd197): rhaM, L-rhamnose mutarotase (Q32A67; by sequence model)
- Shigella flexneri: rhaM, L-rhamnose mutarotase (Q83IU5; by sequence model)
- Shigella flexneri serotype 5b (strain 8401): rhaM, L-rhamnose mutarotase (Q0SZ91; by sequence model)
- Shigella sonnei (strain Ss046): rhaM, L-rhamnose mutarotase (Q3YV75; by sequence model)
- Shouchella clausii (strain KSM-K16) (Alkalihalobacillus clausii): rhaM, L-rhamnose mutarotase (Q5WL37; by sequence model)
- Sinorhizobium fredii (strain NBRC 101917 / NGR234): rhaM, L-rhamnose mutarotase (C3MFZ6; by sequence model)
- Sinorhizobium medicae (strain WSM419) (Ensifer medicae): rhaM, L-rhamnose mutarotase (A6U608; by sequence model)
- Tolumonas auensis (strain DSM 9187 / NBRC 110442 / TA 4): rhaM, L-rhamnose mutarotase (C4LCV3; by sequence model)
- Verminephrobacter eiseniae (strain EF01-2): rhaM, L-rhamnose mutarotase (A1WJR4; by sequence model)
- Yersinia pestis: rhaM, L-rhamnose mutarotase (Q0WJY2; by sequence model)
- Yersinia pestis (strain Pestoides F): rhaM, L-rhamnose mutarotase (A4TRT4; by sequence model)
- Yersinia pestis bv. Antiqua (strain Angola): rhaM, L-rhamnose mutarotase (A9QYS5; by sequence model)
- Yersinia pestis bv. Antiqua (strain Antiqua): rhaM, L-rhamnose mutarotase (Q1C0V2; by sequence model)
- Yersinia pestis bv. Antiqua (strain Nepal516): rhaM, L-rhamnose mutarotase (Q1CEA9; by sequence model)
- Yersinia pseudotuberculosis serotype I (strain IP32953): rhaM, L-rhamnose mutarotase (Q66FF7; by sequence model)
- Yersinia pseudotuberculosis serotype IB (strain PB1/+): rhaM, L-rhamnose mutarotase (B2K1V8; by sequence model)
- Yersinia pseudotuberculosis serotype O:1b (strain IP 31758): rhaM, L-rhamnose mutarotase (A7FN85; by sequence model)
- Yersinia pseudotuberculosis serotype O:3 (strain YPIII): rhaM, L-rhamnose mutarotase (B1JND2; by sequence model)

Literature: PMID:15060078, PMID:15876375
